Caption: The Rho GDP–Rho GTP signaling pathway from membrane to the cytosol. With the binding of Rho GDI to Rho-GDP, inactivated Rho-GDP is extracted from the membrane to the cytosol. When cells are stimulated with certain agonists, Rho-GDP is converted to Rho-GTP through the action of Rho GEF. Rho-GTP is then targeted to the specific targets. Rho GAP inactivates Rho by dephosphorylating GTP to GDP. The downstream effector of Rho is ROCK. Stimulation of GPCR also leads to ROCK activation via Rho GEF. Activated ROCK, mediated through, phosphorylates various downstream targets including the MBS of MLCP. Phosphorylation of MBS inhibits MLCP activity leading to increased MLC phosphorylation and actomyosin activation. Abbreviations: CaM, calcium/calmodulin; GPCR, G-protein-coupled receptor; MBS, myosin-binding subunit; MLCK, myosin light chain kinase; MLCP, myosin light chain phosphatase; Rho GAP, Rho GTPase-activating protein; Rho GDI, Rho guanine dissociation inhibitor; Rho GEF, Rho guanine nucleotide exchange factor; ROCK, Rho kinase. Stimulation is denoted by +; inhibition is denoted by –.
Paper: Rho-kinase inhibition: a novel therapeutic target for the treatment of cardiovascular diseases. Ming Dong, et al. Drug Discov Today. ;15(0):622-629. PMC3807099, F1
Pathway figure: Rho GDP–Rho GTP signaling pathway from membrane to the cytosol
